MNXR155930: DM kynate

Reaction: kynurenate (MNXM1113) [side 1] = kynurenate (MNXM1113) [side 2]
Mass and charge balanced. Transport between compartments.
Compounds:
- kynurenate (MNXM1113; chebi:58454), C10H6NO3, charge -1, SMILES O=C([O-])C1=NC2=C(C=CC=C2)C(O)=C1

The same reaction in each source database:
- BiGG DM_kynate_c (DM kynate): 4-Hydroxy-2-quinolinecarboxylic acid [model boundary] = 4-Hydroxy-2-quinolinecarboxylic acid [cytosol]
- BiGG EX_kynate_e (Exchange of Kynurenic Acid): 4-Hydroxy-2-quinolinecarboxylic acid [model boundary] = 4-Hydroxy-2-quinolinecarboxylic acid [extracellular]
- BiGG KYNATEtr2 (Transport of Kynurenic Acid): 4-Hydroxy-2-quinolinecarboxylic acid [cytosol] = 4-Hydroxy-2-quinolinecarboxylic acid [extracellular]
- VMH KYNATEtr2: kynurenate [extracellular] => kynurenate [cytosol]
